TUBAL3 (tubulin, alpha-like 3)
Signalling relations curated in SPIKE. Organism: Homo sapiens.

Member of: Tubulin alpha (family)